15-methyl-hexa-decanoyl-ACP (cpd11544) in ModelSEED biochemistry

formula C28H53N2O8PRS, charge -2, mass 609.0

Formed in:
- NADPH + H+ + 15-methyl-trans-hexa-dec-2-enoyl-ACP <=> NADP + 15-methyl-hexa-decanoyl-ACP (rxn05407, EC 1.3.1.0)
- NADH + H+ + 15-methyl-trans-hexa-dec-2-enoyl-ACP <=> NAD + 15-methyl-hexa-decanoyl-ACP (rxn05444, EC 1.3.1.0)
Consumed in:
- CoA + 2 H+ + 15-methyl-hexa-decanoyl-ACP <=> fa11coa + ACP (rxn05454, EC 2.3.1.0)